A KEGG ortholog group

Reactions catalysed
- 6-Deoxy-6-sulfo-D-gluconate <=> 2-Dehydro-3,6-dideoxy-6-sulfo-D-gluconate + H2O (R11214)

Pathways
- Sulfoquinovose metabolism (map00566)
- Metabolic pathways (map01100)

Modules
- Sulfoquinovose degradation, sulfoglycolytic Entner-Doudoroff pathway, sulfoquinovose => (S)-3-sulfolactate (M01050)

The ortholog described above: 6-deoxy-6-sulfo-D-gluconate dehydratase
KEGG ortholog K28633
EC: 4.2.1.162
